Kinetic measurements of one enzymatic reaction
Rattus norvegicus: glutamine---pyruvate transaminase (EC 2.6.1.15).
  - forward direction; rate law Michaelis-Menten; pH 8.4, 37 °C; concentration(3-Hydroxypyruvate) 0 to 0.02 M, Vmax 7.5e-05 mol s^-1 g^-1, Km(3-Hydroxypyruvate) 0.008 M, concentration(L-Glutamine) 0.02 M

Reaction: L-Glutamine + 3-Hydroxypyruvate <-> L-Serine + 2-Oxoglutaramate (SABIO-RK)